Heme O biosynthesis in Salinispora arenicola (strain CNS-205)

Class: Porphyrin-containing compound metabolism

Sub-pathway: heme O from protoheme
Step 1 of 1: Protoheme IX farnesyltransferase, gene ctaB (Sare_3315), UniProt A8LW09, EC 2.5.1.141
  heme b + (2E,6E)-farnesyl diphosphate + H2O = Fe(II)-heme o + diphosphate [RHEA:28070]
  Location: Cell membrane; Multi-pass membrane protein
  Function: Converts heme B (protoheme IX) to heme O by substitution of the vinyl group on carbon 2 of heme B porphyrin ring with a hydroxyethyl farnesyl side group.
  Evidence for the pathway: by sequence model
